4-chlorobenzoate degradation in Arthrobacter globiformis

Class: Xenobiotic degradation

Sub-pathway: 4-hydroxybenzoate from 4-chlorobenzoate
Step 3 of 3: 4-hydroxybenzoyl-CoA thioesterase, gene fcbC, UniProt Q7BI34, EC 3.1.2.23
  4-hydroxybenzoyl-CoA + H2O = 4-hydroxybenzoate + CoA + H(+) [RHEA:11948]
